calcein AM
organism not stated, Comparative Toxicogenomics Database, MeSH C085925

Interactions in context:
- ABCB1 protein results in increased export of calcein AM analog (PMID 25542188)
- 5-oxo-hexahydroquinoline analog inhibits the reaction [ABCC1 protein results in increased export of calcein AM] (PMID 30391378)
- ABCC1 protein results in increased export of calcein AM (PMID 30391378)
- ABCC1 protein results in increased transport of calcein AM (PMID 27417255)
- Verapamil inhibits the reaction [ABCC1 protein results in increased export of calcein AM] (PMID 30391378)
